succinate dehydrogenase membrane anchor subunit
KEGG ortholog K00242
Symbol: sdhD, frdD

## Reactions catalysed
Quinone + Succinate <=> Hydroquinone + Fumarate (R02164)

## Pathways
Citrate cycle (TCA cycle) (map00020)
Oxidative phosphorylation (map00190)
Butanoate metabolism (map00650)
Carbon fixation pathways in prokaryotes (map00720)
Metabolic pathways (map01100)
Biosynthesis of secondary metabolites (map01110)
Microbial metabolism in diverse environments (map01120)
Carbon metabolism (map01200)

## Modules
Citrate cycle (TCA cycle, Krebs cycle) (M00009)
Citrate cycle, second carbon oxidation, 2-oxoglutarate => oxaloacetate (M00011)
Succinate dehydrogenase, prokaryotes (M00149)
Reductive citrate cycle (Arnon-Buchanan cycle) (M00173)
Methylcitrate cycle (M00982)

## Genes in model organisms
Escherichia coli K-12 MG1655: sdhD
Mycobacterium tuberculosis H37Rv: sdhD
Pseudomonas aeruginosa PAO1: sdhD

## Cross-references
COG: COG2142

## References
Heinzen RA et al. Characterization of the succinate dehydrogenase-encoding gene cluster (sdh) from the rickettsia Coxiella burnetii. Gene 155:27-34 (1995) PMID:7698664
